Pathway figure: CRISPRi system design and construction for reducing byproduct formation in engineered E
Paper: CRISPR interference-guided multiplex repression of endogenous competing pathway genes for redirecting metabolic flux in Escherichia coli. Seong Keun Kim, et al. Microb Cell Fact. 2017;16:188. PMC5670510, F1

Caption: CRISPRi system design and construction for reducing byproduct formation in engineered E. coli producing n-butanol. a Schematic representation of the n-butanol-production pathway. The reconstituted n-butanol-production pathway consists of five enzymes involved in the six-step synthesis of n-butanol from acetyl-CoA. Glucose and glycerol mainly used for n-butanol production in E. coli are redirected into succinate, lactate, acetate, and ethanol production during glycolysis. b A plasmid encoding the five genes of the reconstructed n-butanol pathway. The expression of n-butanol-pathway genes was controlled by a constitutive lac promoter (lacP′). c The CRISPRi plasmid harboring an sgRNA array consisting of four sgRNAs targeting pta, frdA, ldhA, and adhE genes in E. coli. The CRISPRi system consisted of a dCas9 protein and sgRNAs governed by an l-rhamnose-inducible promoter (PrhaBAD) and a J23119 constitutive promoter (PJ23119), respectively. P, F, L, and A are sgRNAs targeting endogenous pta, frdA, ldhA, and adhE gene, respectively. AdhE, aldehyde/alcohol dehydrogenase; AtoB, acetyl-CoA acetyltransferase; CamR, chloramphenicol-resistance gene; Crt, crotonase; DHAP, dihydroxyacetone phosphate; FBP, fructose 1,6-bisphosphate; FrdA, fumarate reductase; G3P, glyceraldehyde 3-phosphate; Hbd, 3-hydroxybutyryl-CoA dehydrogenase; KanR, kanamycin resistance gene; LdhA, lactate dehydrogenase; PEP, phosphoenolpyruvate; Pta, phosphate acetyltransferase; Ter, trans-enoyl-CoA reductase
